Automatic matches of the figure's words to Homo sapiens gene names (unchecked): MASP2, C4A, C4B, C7, CS, CR2, CR1

Caption: Complement pathway altered in disease. Expression of components of the complement pathway in nephritis compared with asymptomatic tissue. Green colour indicated increased expression and red colour indicates a decreased expression in nephritis tissue. Grey colour indicates that the fold change and FDR p < 0.05 or the sigPathway FDR p < 0.05 filters were not met. The names of the genes are in "nodes". The shape of the nodes is related to gene function/family membership. The lines between the nodes represent the connectivity between genes. Solid lines indicate direct protein-protein interactions. Dotted lines represent indirect interactions.
Paper: Mapping similarities in mTOR pathway perturbations in mouse lupus nephritis models and human lupus nephritis. Padmalatha S Reddy, et al. Arthritis Res Ther. 2008;10(6):R127-R127. PMC2656226, F9
Pathway figure: Complement pathway altered in disease
